Organism: Homo sapiens
Source: DisGeNet, disease

Members (3):
- ACTA2, CCL8, COL1A1

Category: Nephrogenic Fibrosing Dermopathy